Curated chemical-gene interactions, Comparative Toxicogenomics Database
Organism: Bos taurus

The compound binds to protein:
- ALB (PMID 12049848)

The compound affects the expression of mRNA:
- PAM (PMID 20633573)

Compound: Hexachlorocyclohexane (MeSH D001556)
